A human disease entry

[Genes]
- (IMD67) IRAK4 (interleukin 1 receptor associated kinase 4)
- (IMD39) IRF7 (interferon regulatory factor 7)
- (IMD74) TLR7 (toll like receptor 7)
- (IMD98) TLR8 (toll like receptor 8)

[Pathways]
- Toll-like receptor signaling pathway (hsa04620)

[Networks]
- TLR signaling (nt06517)

The disease described above: Defects of toll-like receptor signaling
KEGG disease H00096
Category: Primary immunodeficiency

Human interleukin (IL) 1 receptor-associated kinase 4 (IRAK-4) deficiency is a primary immunodeficiency that impairs Toll/IL-1R immunity, except for the Toll-like receptor (TLR) 3- and TLR4-interferon (IFN)-a/b pathways. IRAK-4 is a kinase that plays a crucial role downstream of individual TLR and IL-1R receptors and upstream of TNF receptor-associated factor-6 (TRAF-6). Patients with IRAK-4 deficiency thus fail to produce TNF-alpha, IL-6, and IFN-gamma in response to IL-1beta and IL-18, respectively. Their blood cells also fail to produce IL-1beta, IL-6, IL-8, IL-12, and TNF-alpha upon stimulation with known TLR agonists. Despite the broad impairment at the two subsequent levels of onset (TLR) and propagation (IL-1R) of inflammation, the clinical phenotype of IRAK-4 deficiency is relatively mild. Patients present no developmental defect and a restricted spectrum of infectious diseases, mostly caused by pyogenic encapsulated bacteria, principally, but not exclusively Gram-positive. Recently, other monogenic defects of toll-like receptor signaling that cause severe immunodeficiency have been reported.

[Parent group]
- Disorders of innate immunity
- Primary immunodeficiency disease

[Subgroups]
- COVID19-related immunodeficiency-74 (IMD74)

[Classification]
- Human diseases in ICD-11 classification > 04 Diseases of the immune system > Primary immunodeficiencies > 4A00  Primary immunodeficiencies due to disorders of innate immunity
- Pathway-based classification of diseases > Immune system > nt06517  TLR signaling

[Cross-references]
- ICD-11: 4A00.2
- OMIM: 607676 616345 301051 301078

[References]
- Kumar A et al. Current perspectives on primary immunodeficiency diseases. Clin Dev Immunol 13:223-59 (2006) doi:10.1080/17402520600800705
- Morra M et al. Genetic diagnosis of primary immune deficiencies. Immunol Allergy Clin North Am 28:387-412, x (2008) doi:10.1016/j.iac.2008.01.004
- Geha RS et al. Primary immunodeficiency diseases: an update from the International Union of Immunological Societies Primary Immunodeficiency Diseases Classification Committee. J Allergy Clin Immunol 120:776-94 (2007) doi:10.1016/j.jaci.2007.08.053
- Picard C et al. Pyogenic bacterial infections in humans with IRAK-4 deficiency. Science 299:2076-9 (2003) PMID:12637671 [IRAK4]
- Ciancanelli MJ et al. Infectious disease. Life-threatening influenza and impaired interferon amplification in human IRF7 deficiency. Science 348:448-53 (2015) PMID:25814066 [IRF7]
- van der Made CI et al. Presence of Genetic Variants Among Young Men With Severe COVID-19. JAMA 324:663-673 (2020) PMID:32706371 [TLR7]
- Fejtkova M et al. TLR8/TLR7 dysregulation due to a novel TLR8 mutation causes severe autoimmune hemolytic anemia and autoinflammation in identical twins. Am J Hematol 97:338-351 (2022) PMID:34981838 [TLR8]
